Relations of Homo sapiens FAS-AS1 in Comparative Toxicogenomics Database, through Pathway Commons

FAS-AS1 is affected by Lactic Acid [PMID 30851411].